Organism: Homo sapiens
General function: Involved in guanyl-nucleotide exchange factor activity
Specific function: Guanine nucleotide-exchange factor (GEF) that activates CDC42 by exchanging bound GDP for free GTP
Domains: PH (PF00169), Ded_cyto (PF06920), DUF3398 (PF11878)

Associated metabolites:
Guanosine triphosphate

Gene Ontology:
Function: gtpase binding; enzyme binding; guanyl-nucleotide exchange factor activity; gtpase regulator activity; nucleoside-triphosphatase regulator activity; gtp binding; guanyl ribonucleotide binding; guanyl nucleotide binding; enzyme regulator activity; purine nucleotide binding; protein binding; nucleotide binding; binding

References:
PMID 14702039, PMID 15489334, PMID 19690332, PMID 17924679, PMID 17525332, PMID 15772651, PMID 16968698

Protein: Dedicator of cytokinesis protein 11 (gene DOCK11, UniProt Q5JSL3, HMDBP08351); also called ACG, Activated Cdc42-associated guanine nucleotide exchange factor, Zizimin-2